CHA1 (SGD:S000000569)
GO-CAM causal activity model. Organism: Saccharomyces cerevisiae S288C.

Annotated activities:
- CHA1 has L-serine ammonia-lyase activity [PMID 7042346]
- CHA1 acts in L-threonine catabolic process [PMID 7042346]
- CHA1 acts in L-serine catabolic process [PMID 7042346]
- CHA1 has threonine deaminase activity [PMID 7042346]
Other statements:
- CHA1 (located in mitochondrial nucleoid) [PMID 15692048]
- CHA1 (located in mitochondrion) [PMID 16823961]